Organism: Homo sapiens
Modification: phosphorylation

Substrates and sites (the sources may list a subunit or partner of the modifying enzyme):
1. ABL1: Thr735 [PhosphoSite, REACH, RLIMS-P, SIGNOR, Sparser, phosphoELM; PMID 18794806, 28661474, 30746323]; Thr754 [HPRD, PhosphoSite, phosphoELM]
2. ARHGEF17: Thr751 [PhosphoSite]; Thr944 [PhosphoSite]; Thr1007 [PhosphoSite]
3. BLM: Ser144 [HPRD, PhosphoSite, REACH, Sparser, phosphoELM; PMID 20719863, 22482908, 25150915]; Ser1290 [PhosphoSite]; Ser1296 [HPRD, PhosphoSite, phosphoELM]
4. BUB1: Thr461 [RLIMS-P, SIGNOR, Sparser; PMID 28072388]
5. BUB1B: Ser435 [HPRD, PhosphoSite, phosphoELM]; Ser543 [HPRD, PhosphoSite, phosphoELM]; Ser670 [HPRD, PhosphoSite, phosphoELM]; Ser1043 [HPRD, PhosphoSite, phosphoELM]
6. CDCA8: Thr88 [PhosphoSite, SIGNOR, dbPTM, phosphoELM; PMID 19530738, 18946085, 18243099]; Thr94 [PhosphoSite, SIGNOR, dbPTM, phosphoELM; PMID 19530738, 18243099]; Thr169 [HPRD, PhosphoSite, SIGNOR, dbPTM, phosphoELM; PMID 19530738, 18946085, 19007248, 18243099]; Thr230 [PhosphoSite, SIGNOR, dbPTM, phosphoELM; PMID 19530738, 18946085, 18243099]; Ser238 [PhosphoSite]
7. CDS1: Thr68 [KEA; PMID 10973490]
8. CHEK2: Thr68 [HPRD, KEA, PhosphoSite, REACH, RLIMS-P, SIGNOR, phosphoELM; PMID 10973490, 15618221, 18804494, 19151762, 27885363]
9. HSP90AA1: Thr115 [PhosphoSite]
10. HSPA9: Thr62 [HPRD, PhosphoSite, REACH, SIGNOR, phosphoELM; PMID 17573779]; Ser65 [PhosphoSite, REACH, SIGNOR, phosphoELM; PMID 17573779]
11. MAD1L1: Thr8 [PhosphoSite]; Ser22 [PhosphoSite]; Ser62 [PhosphoSite]; Thr323 [PhosphoSite]; Ser598 [PhosphoSite, REACH]; Ser610 [PhosphoSite, REACH]; Thr624 [PhosphoSite, REACH]; Thr716 [PhosphoSite, REACH, RLIMS-P, Sparser; PMID 28072388, 29868582]
12. MAP4: Thr927 [PhosphoSite, SIGNOR; PMID 31253867]; Ser928 [PhosphoSite, SIGNOR; PMID 31253867]
13. MDM2: Thr306 [RLIMS-P, SIGNOR; PMID 26531827]
14. NCAPH2: Ser492 [PhosphoSite, REACH, Sparser; PMID 24934155]
15. RMI2: Ser112 [PhosphoSite]
16. SLC4A4: Ser12 [PhosphoSite]
17. TP53: Thr18 [HPRD, PhosphoSite, REACH, SIGNOR, Sparser, phosphoELM; PMID 19332559, 22852086, 23700430, 23948487, 27885363]
18. [this protein]: Ser7 [PhosphoSite, RLIMS-P; PMID 25265012]; Thr12 [PhosphoSite, RLIMS-P, SIGNOR; PMID 25265012, 26119734]; Ser15 [PhosphoSite, RLIMS-P; PMID 18923149, 25265012]; Thr33 [HPRD, KEA, PhosphoSite, RLIMS-P, SIGNOR, phosphoELM; PMID 18691976, 24256217, 26119734]; Ser37 [HPRD, KEA, PhosphoSite, RLIMS-P, SIGNOR; PMID 18691976, 24256217, 26119734]; Ser80 [HPRD, KEA, PhosphoSite; PMID 18691976]; Ser214 [SIGNOR; PMID 26119734]; Thr288 [PhosphoSite]; Ser321 [PhosphoSite, SIGNOR; PMID 26119734]; Thr360 [KEA, PhosphoSite; PMID 18083840]; Ser362 [PhosphoSite, SIGNOR; PMID 26119734]; Ser363 [KEA, PhosphoSite, SIGNOR; PMID 18083840, 26119734]; Thr371 [PhosphoSite, SIGNOR; PMID 26119734]; Ser436 [HPRD, KEA, PhosphoSite; PMID 18083840]; Thr564 [PhosphoSite, SIGNOR; PMID 26119734]; Ser582 [KEA, PhosphoSite, SIGNOR; PMID 18680479]; Thr675 [KEA, PhosphoSite, RLIMS-P, SIGNOR; PMID 17728254, 18680479, 19120698, 26354417]; Thr676 [KEA, PhosphoSite, RLIMS-P, SIGNOR, phosphoELM; PMID 18680479, 18545697, 19120698, 21533207, 22187426, 24256217, 25265012, 26354417, 18083840]; Ser677 [PhosphoSite, RLIMS-P, SIGNOR; PMID 19120698]; Thr686 [KEA, PhosphoSite, RLIMS-P, SIGNOR, phosphoELM; PMID 18680479, 19120698, 21533207, 27631493]; Ser742 [KEA, PhosphoSite, SIGNOR; PMID 18680479]; Thr795 [KEA, PhosphoSite; PMID 18680479]; Thr805 [KEA, PhosphoSite; PMID 18680479]; Thr806 [KEA, PhosphoSite, SIGNOR; PMID 18680479]; Tyr811 [KEA, PhosphoSite; PMID 18680479]; Ser821 [HPRD, KEA, PhosphoSite, RLIMS-P, phosphoELM; PMID 18545697, 18680479, 27633003]; Ser824 [HPRD, KEA, PhosphoSite, phosphoELM; PMID 18680479]; Ser845 [KEA, PhosphoSite; PMID 18680479]; Ser847 [KEA, PhosphoSite; PMID 18680479]; Thr849 [KEA, PhosphoSite, REACH; PMID 18680479, 34736484]
19. USP16: Ser415 [PhosphoSite, RLIMS-P, SIGNOR; PMID 28380042]; Ser552 [PhosphoSite, REACH; PMID 28380042]; Thr554 [PhosphoSite, SIGNOR; PMID 28380042]

Enzyme: TTK
Protein name: Dual specificity protein kinase TTK